L-methionine biosynthesis via de novo pathway in Escherichia coli (strain K12)

Class: Amino-acid biosynthesis

Member: 5,10-methylenetetrahydrofolate reductase, gene metF (b3941), UniProt P0AEZ1, EC 1.5.1.54
  (6R)-5,10-methylene-5,6,7,8-tetrahydrofolate + NADH + H(+) => (6S)-5-methyl-5,6,7,8-tetrahydrofolate + NAD(+) [RHEA:19821] PMID:11371182, PMID:19610625, PMID:9922232, PMID:14275142
  Cofactors: FAD
  Evidence for the pathway: curator inference (PMID:14275142)

Sub-pathway: L-homoserine from L-aspartate
Step 1 of 3: Bifunctional aspartokinase/homoserine dehydrogenase 2, gene metL (b3940), UniProt P00562, EC 2.7.2.4, 1.1.1.3
  L-aspartate 4-semialdehyde + NADPH + H(+) => L-homoserine + NADP(+) [RHEA:15761]
  L-aspartate 4-semialdehyde + NADH + H(+) => L-homoserine + NAD(+) [RHEA:15757]
  L-aspartate + ATP => 4-phospho-L-aspartate + ADP [RHEA:23776]
  Cofactors: a metal cation
  Evidence for the pathway: by similarity
Step 1 of 3: Bifunctional aspartokinase/homoserine dehydrogenase 1, gene thrA (b0002), UniProt P00561, EC 2.7.2.4, 1.1.1.3
  L-aspartate 4-semialdehyde + NADPH + H(+) => L-homoserine + NADP(+) [RHEA:15761]
  L-aspartate 4-semialdehyde + NADH + H(+) => L-homoserine + NAD(+) [RHEA:15757]
  L-aspartate + ATP => 4-phospho-L-aspartate + ADP [RHEA:23776]
  Cofactors: a metal cation
  Regulation: The enzyme activities are regulated allosterically by L-threonine.
  Evidence for the pathway: by similarity
Step 2 of 3: Aspartate-semialdehyde dehydrogenase, gene asd (b3433), UniProt P0A9Q9, EC 1.2.1.11
  L-aspartate 4-semialdehyde + phosphate + NADP(+) = 4-phospho-L-aspartate + NADPH + H(+) [RHEA:24284] PMID:11368768, PMID:6102909
  Regulation: Is inhibited by L- and D-cystine, and by other cystine derivatives, via the formation of a covalently bound cysteine at the active site Cys-135.
  Evidence for the pathway: by sequence model
Step 3 of 3: Bifunctional aspartokinase/homoserine dehydrogenase 2, gene metL (b3940), UniProt P00562, EC 2.7.2.4, 1.1.1.3
  L-aspartate 4-semialdehyde + NADPH + H(+) => L-homoserine + NADP(+) [RHEA:15761]
  L-aspartate 4-semialdehyde + NADH + H(+) => L-homoserine + NAD(+) [RHEA:15757]
  L-aspartate + ATP => 4-phospho-L-aspartate + ADP [RHEA:23776]
  Cofactors: a metal cation
  Function: Bifunctional aspartate kinase and homoserine dehydrogenase that catalyzes the first and the third steps toward the synthesis of lysine, methionine and threonine from aspartate.
  Evidence for the pathway: by similarity
Step 3 of 3: Bifunctional aspartokinase/homoserine dehydrogenase 1, gene thrA (b0002), UniProt P00561, EC 2.7.2.4, 1.1.1.3
  L-aspartate 4-semialdehyde + NADPH + H(+) => L-homoserine + NADP(+) [RHEA:15761]
  L-aspartate 4-semialdehyde + NADH + H(+) => L-homoserine + NAD(+) [RHEA:15757]
  L-aspartate + ATP => 4-phospho-L-aspartate + ADP [RHEA:23776]
  Cofactors: a metal cation
  Regulation: The enzyme activities are regulated allosterically by L-threonine.
  Function: Bifunctional aspartate kinase and homoserine dehydrogenase that catalyzes the first and the third steps toward the synthesis of lysine, methionine and threonine from aspartate.
  Evidence for the pathway: by similarity

Sub-pathway: O-succinyl-L-homoserine from L-homoserine
Step 1 of 1: Homoserine O-succinyltransferase, gene metAS (b4013), UniProt P07623, EC 2.3.1.46
  L-homoserine + succinyl-CoA = O-succinyl-L-homoserine + CoA [RHEA:22008] PMID:10572016, PMID:17302437, PMID:17442255, PMID:28581482
  Regulation: Inhibited by iodoacetamide in a pH-dependent manner.
  Location: Cytoplasm
  Function: Transfers a succinyl group from succinyl-CoA to L-homoserine, forming succinyl-L-homoserine (PubMed:10572016, PubMed:17302437, PubMed:17442255, PubMed:28581482). Utilizes a ping-pong kinetic mechanism in which the succinyl group of succinyl-CoA is initially transferred to the enzyme to form a succinyl-enzyme intermediate before subsequent transfer to homoserine to form the final product, O-succinylhomoserine (PubMed:10572016, PubMed:17302437, PubMed:17442255). Cannot use acetyl-CoA (PubMed:10572016).
  Evidence for the pathway: curator inference (PMID:10572016)

Sub-pathway: L-cystathionine from O-succinyl-L-homoserine
Step 1 of 1: Cystathionine gamma-synthase, gene metB (b3939), UniProt P00935, EC 2.5.1.48
  O-succinyl-L-homoserine + L-cysteine = L,L-cystathionine + succinate + H(+) [RHEA:20397] PMID:2405903
  Cofactors: pyridoxal 5'-phosphate
  Location: Cytoplasm
  Function: Catalyzes the formation of L-cystathionine from O-succinyl-L-homoserine (OSHS) and L-cysteine, via a gamma-replacement reaction. In the absence of thiol, catalyzes gamma-elimination to form 2-oxobutanoate, succinate and ammonia.

Sub-pathway: L-homocysteine from L-cystathionine
Step 1 of 1: Cystathionine beta-lyase MetC, gene metC (b3008), UniProt P06721, EC 4.4.1.13, 4.4.1.28
  L,L-cystathionine + H2O = L-homocysteine + pyruvate + NH4(+) [RHEA:13965] PMID:7049234
  L-cysteine + H2O = hydrogen sulfide + pyruvate + NH4(+) + H(+) [RHEA:24931] PMID:12883870
  an S-substituted L-cysteine + H2O = a thiol + pyruvate + NH4(+) [RHEA:18121] PMID:7049234
  Cofactors: pyridoxal 5'-phosphate
  Regulation: L-cysteine inhibits cystathionine beta-lyase activity competitively (PubMed:7049234). Inhibited by aminoethoxyvinylglycine (AVG) (PubMed:9376370).
  Location: Cytoplasm
  Function: Primarily catalyzes the cleavage of cystathionine to homocysteine, pyruvate and ammonia during methionine biosynthesis (PubMed:7049234). Also exhibits cysteine desulfhydrase activity, producing sulfide from cysteine (PubMed:12883870). In addition, under certain growth conditions, exhibits significant alanine racemase coactivity (PubMed:21193606).
  Evidence for the pathway: curator inference

Sub-pathway: L-methionine from L-homocysteine (MetE route)
Step 1 of 1: 5-methyltetrahydropteroyltriglutamate--homocysteine methyltransferase, gene metE (b3829), UniProt P25665, EC 2.1.1.14
  5-methyltetrahydropteroyltri-L-glutamate + L-homocysteine = tetrahydropteroyltri-L-glutamate + L-methionine [RHEA:21196]
  Cofactors: Zn(2+)
  Evidence for the pathway: by sequence model

Sub-pathway: L-methionine from L-homocysteine (MetH route)
Step 1 of 1: Methionine synthase, gene metH (b4019), UniProt P13009, EC 2.1.1.13
  (6S)-5-methyl-5,6,7,8-tetrahydrofolate + L-homocysteine = (6S)-5,6,7,8-tetrahydrofolate + L-methionine [RHEA:11172] PMID:8652590, PMID:9201956
  Cofactors: methylcob(III)alamin, Zn(2+)
